SCH 51344
Homo sapiens, Comparative Toxicogenomics Database, MeSH C096472

Effects on cell and tissue processes:
- [Benzoates analog results in increased susceptibility to SCH 51344] which results in increased negative regulation of cell population proliferation, in Myeloid Cells, Cell Line, Tumor (PMID 29472718)
